Curated chemical-gene interactions, Comparative Toxicogenomics Database
Organism: Rattus norvegicus

The compound results in decreased expression of mRNA:
- Acan, Col2a1 (PMID 29660438)

Interactions in context:
- the compound inhibits the reaction [TGFB1 protein results in increased phosphorylation of SMAD3 protein] (PMID 35122773)

Compound: LY-2157299 (MeSH C557799)
